Ligand: CGA+CGB2
Organism: Homo sapiens

Receptors in cell-cell communication lists:
- LHCGR (Lutropin-choriogonadotropic hormone receptor): listed by OmniPath ligrecextra